CSS3 (SGD:S000005519)
Organism: Saccharomyces cerevisiae S288C
Type: Gene Ontology causal activity model

Annotated activities:
- CSS3 has no recorded molecular function [GO_REF:0000015]
- CSS3 has no recorded biological process [GO_REF:0000015]
Other statements:
- CSS3 (located in cell periphery) [PMID 26928762]
- CSS3 (located in extracellular region) [PMID 26928762]